# ADORA2A-AS1
Organism: Homo sapiens
Identifier: P86434
Protein name: Putative uncharacterized protein ADORA2A-AS1

Regulation collected from pathway and interaction resources:
1. AR (Androgen receptor) regulates transcription of ADORA2A-AS1 [HTRIdb; PMID 20610535]